A biochemical reaction

[Equation]
S-Adenosyl-L-methionine + Cycloartenol <=> S-Adenosyl-L-homocysteine + Cyclolaudenol

[Compounds]
  S-Adenosyl-L-methionine (C00019, C15H22N6O5S)
  S-Adenosyl-L-homocysteine (C00021, C14H20N6O5S)
  Cycloartenol (C01902, C30H50O)
  Cyclolaudenol (C22175, C31H52O)

[Substrate-product pairs]
  Cycloartenol / Cyclolaudenol (RC02680)

The reaction described above: S-adenosyl-L-methionine:cycloartenol 24-C-methyltransferase
KEGG reaction R12458

[Enzymes]
  cycloartenol 24-C-methyltransferase (EC 2.1.1.142)
